PRKAG3
Type: protein
Organism: Homo sapiens
Identifier: Q9UGI9
Protein name: 5'-AMP-activated protein kinase subunit gamma-3

Curated causal relations that act on it:
ULK1 (Serine/threonine-protein kinase ULK1) down-regulates PRKAG3 by phosphorylation; target in AMPK.
  Evidence (PMID 21460634; Homo sapiens): Ulk1/2 in turn phosphorylates all three subunits of ampk and thereby negatively regulates its activity phosphorylation of ampk by ulk1 represents a negative feedback circuit.

ULK2 (Serine/threonine-protein kinase ULK2) down-regulates PRKAG3 by phosphorylation; target in AMPK.
  Evidence (PMID 21460634; Homo sapiens): Ulk1/2 in turn phosphorylates all three subunits of ampk and thereby negatively regulates its activity.